Organism: Salmonella typhi

Sub-pathway: D-alanine from L-alanine
Step 1 of 1: Alanine racemase, biosynthetic, gene alr (STY4443), UniProt P0A1A4, EC 5.1.1.1
  L-alanine = D-alanine [RHEA:20249]
  Cofactors: pyridoxal 5'-phosphate
  Function: Catalyzes the interconversion of L-alanine and D-alanine. Provides the D-alanine required for cell wall biosynthesis (By similarity).
Step 1 of 1: Alanine racemase 3, gene alr3 (STY3763), UniProt Q8Z300, EC 5.1.1.1
  L-alanine = D-alanine [RHEA:20249]
  Cofactors: pyridoxal 5'-phosphate
  Function: Catalyzes the interconversion of L-alanine and D-alanine. May also act on other amino acids.
  Evidence for the pathway: by sequence model

Pathway: D-alanine biosynthesis (amino-acid biosynthesis) in Salmonella typhi.
